Type: small molecule
Organism: Homo sapiens

Curated causal relations that act on it:
- GAPDH (Glyceraldehyde-3-phosphate dehydrogenase) up-regulates the quantity of [this small molecule] by chemical modification.
  Evidence (PMID 11724794; Homo sapiens): GAPDH is commonly known as a key enzyme in glycolysis (GAPDH catalyzes the NAD-mediated oxidative phosphorylation of glyceraldehyde 3-phosphate to 1,3-diphosphoglycerate), a number of intriguing intracellular roles have been reported including modulation of the cytoskeleton, kinase activity, and the promotion of vesicle fusion
- GAPDHS (Glyceraldehyde-3-phosphate dehydrogenase, testis-specific) up-regulates the quantity of [this small molecule] by chemical modification.
  Evidence (PMID 11724794; Homo sapiens): GAPDH is commonly known as a key enzyme in glycolysis (GAPDH catalyzes the NAD-mediated oxidative phosphorylation of glyceraldehyde 3-phosphate to 1,3-diphosphoglycerate), a number of intriguing intracellular roles have been reported including modulation of the cytoskeleton, kinase activity, and the promotion of vesicle fusion
- D-glyceraldehyde 3-phosphate(2-) (small molecule) up-regulates the quantity of [this small molecule] as its precursor.
  Evidence (PMID 11724794; Homo sapiens): GAPDH is commonly known as a key enzyme in glycolysis (GAPDH catalyzes the NAD-mediated oxidative phosphorylation of glyceraldehyde 3-phosphate to 1,3-diphosphoglycerate), a number of intriguing intracellular roles have been reported including modulation of the cytoskeleton, kinase activity, and the promotion of vesicle fusion
- PGK1 (Phosphoglycerate kinase 1) down-regulates the quantity of [this small molecule] by chemical modification.
  Evidence (PMID 16051738; Homo sapiens): Phosphoglycerate kinase generates one molecule of ATP by catalyzing the reversible conversion of 1,3-bisphosphoglycerate to 3-phosphoglycerate. Two isozymes of PGK exist: PGK-1, ubiquitously expressed in all somatic cells, and PGK-2, expressed only in spermatozoa.
- PGK2 (Phosphoglycerate kinase 2) down-regulates the quantity of [this small molecule] by chemical modification.
  Evidence (PMID 16051738; Homo sapiens): Phosphoglycerate kinase generates one molecule of ATP by catalyzing the reversible conversion of 1,3-bisphosphoglycerate to 3-phosphoglycerate. Two isozymes of PGK exist: PGK-1, ubiquitously expressed in all somatic cells, and PGK-2, expressed only in spermatozoa.
- PKG (protein family: PGK1, PGK2) down-regulates the quantity of [this small molecule] by chemical modification.
  Evidence (PMID 16051738; Homo sapiens): Phosphoglycerate kinase generates one molecule of ATP by catalyzing the reversible conversion of 1,3-bisphosphoglycerate to 3-phosphoglycerate. Two isozymes of PGK exist: PGK-1, ubiquitously expressed in all somatic cells, and PGK-2, expressed only in spermatozoa.

Regulated entity: 3-phosphonato-D-glyceroyl phosphate(4-)
Identifier: CHEBI:57604